MNXR112586: R09149

Reaction: 2,2,2-trichloroethanol = trichloroacetaldehyde
Not balanced or not checked.
Compounds:
- 2,2,2-trichloroethanol (MNXM3152; chebi:28094), C2H3Cl3O, charge 0, SMILES OCC(Cl)(Cl)Cl
- trichloroacetaldehyde (MNXM5313; chebi:48814), C2HCl3O, charge 0, SMILES O=CC(Cl)(Cl)Cl
EC numbers: 1.1.-.-

The same reaction in each source database:
- KEGG R09149: Trichloroethanol <=> Chloral
- ModelSEED rxn16011 (R09149): Trichloroethanol = 2 H+ + Chloral
